A compound

Properties:
  Formula: C8H9NO
  Exact mass: 135.0684
  Mol weight: 135.16

Reactions:
  this compound + H2O <=> Formate + Benzylamine (R07303, EC 3.5.1.91)

Name of this compound: N-Benzylformamide
KEGG compound C15561

Cross-references:
  CAS: 6343-54-0
  PubChem: 17396553
  ChEBI: 41117
  PDB-CCD: BNF[PDBj]
  NIKKAJI: J206.948B
